Assays Used to Study the DNA Replication Checkpoint in Fission Yeast
Assays Used to Study the DNA Replication Checkpoint in Fission Yeast. Eishi Noguchi, et al. Methods Mol Biol. ;521:493-507. PMC3582217, F1

S. pombe checkpoint pathway. DNA damage or replication stress activates the Rad3-dependent checkpoint pathway. Rad3 sends a checkpoint signal to downstream checkpoint effectors, Chk1 and Cds1 to arrest the cell cycle and facilitate DNA repair pathways.

Text mining of the figure suggests these Homo sapiens genes: CHEK1, CDS1, TNFSF14
